Pesticides
Homo sapiens, Comparative Toxicogenomics Database, MeSH D010575

Pesticides results in decreased methylation of gene:
- ADCY2, ADIPOR2, AKAP12, APPL1, CACNA1D, CDK5R1, CHEK1, CR2, E2F3, ERCC2, FZD10, GAPDH, GNAI3, GPR39, GRIN2A, GRK2, GUCY1B1, IL1RAP, IRS1, ITGA2, ITGAV, JUND, KCNJ2, KCNN1, LAMB1, MLH1, MTNR1B, NCK2, NEFM, NFATC1, NGFR, NOS1, NR2F1, PRKCG, PRKCH, PTDSS2, PTP4A1, PTPN9, RARB, RASGRF1, REL, RPS10, RPS13, RPS16, RPS19, RSPO3, SMAD5, TCF7L2, TIMM50, UNC5C, UQCRC2, WNT7B, WNT9B (PMID 28396702)
- EGFLAM (PMID 29459480)

Pesticides affects the methylation of gene:
- ADAM3A, ADAP1, ALOX12, ANO10, BANF2, BRDT, CA5A, CLCN6, CMTM1, CNTNAP2, CYP2E1, DDHD1, DGKZ, DIPK1B, DMBX1, HDAC4, HLA-DPA1, HLA-L, IDUA, KCNQ5, KIAA0319, KRTAP12-4, LRRC27, MAD1L1, MFAP2, MIR548F3, MLPH, MTHFR, MYH15, MYO10, MYOZ3, NAPRT, NDRG1, NDUFAF1, NFIL3, NFYA, OSBPL9, PKIB, POLR1B, PRDM16, PROM1, SERINC1, SKP2, SLC26A1, STX1B, TAF4, TBCD, TSPEAR (PMID 30248838)
- ALLC, LRRC3B, PAX2, PTPRN2 (PMID 29459480)

Pesticides results in decreased expression of mRNA:
- CCL3, CXCL5, IGF2R, LRP1, NBPF1, NBPF10, NBPF11, NBPF12, NBPF14, NBPF15, NBPF20, NBPF7P, NBPF8, NBPF9, NHS, NOTCH2NLA, NSD3, OR52K2 (PMID 27406225)
- ATM, BRCA2, ERCC5, ERCC6, ERCC8, LIG4, XPC (PMID 33326828)
- CAPN12, RYR1 (PMID 29459480)
- CDKN1A, TP53 (PMID 32869731)
- ABCB11 (PMID 27203212)

Pesticides results in increased expression of mRNA:
- CHCHD2, GGTLC2, IGKV@, IGLC1, IGLV2-11, IGLV2-18, IGLV8-61, JCHAIN, LGALS14 (PMID 27406225)
- FOS, GADD45A, JUN, MYC, PPP1R15A, SOCS3, TNFAIP3 (PMID 21538558)
- ABCG5, ABCG8, FASN, SCD, SREBF1 (PMID 27203212)
- AR, NR3C1, NR3C2, PGR (PMID 29248852)
- ATP5MC3 (PMID 29459480)
- CYP1A1 (PMID 29027484)
- IL13 (PMID 23557688)

Pesticides results in increased methylation of gene:
- CACNA1A, CACNG6, CAPN3, CHDH, CREB5, EGFR, ERBB3, FABP4, FAU, H1-1, IGF1R, LRP8, OPCML, PAPSS2, PKM, PPP2R2B, RFC4 (PMID 28396702)
- RYR1 (PMID 29459480)

Pesticides results in decreased activity of protein:
- ACHE, ALAD (PMID 15922524)
- GPX1, GSR (PMID 29893964)
- AHR (PMID 17956617)
- BCHE (PMID 16824336)
- CAT (PMID 28233943)
- CPE (PMID 17955620)
- OGG1 (PMID 29359425)
- PON1 (PMID 23747713)
- TERT (PMID 30678827)

Pesticides results in decreased expression of protein:
- ACACA, DIO1, DIO2, FASN, SREBF1 (PMID 33617373)
- ACHE (PMID 23688862)
- APOA1 (PMID 32949615)

Pesticides results in increased expression of protein:
- APOB, CRP, IL6, TNF (PMID 32949615)
- AFP (PMID 30678827)
- ARG2 (PMID 23557688)
- FASN (PMID 27203212)

Pesticides results in increased activity of protein:
- ESR1, NR1H2, NR1H3 (PMID 20143881)
- FUCA1 (PMID 30678827)
- GSTT1 (PMID 29052146)
- PON1 (PMID 23747713)

Pesticides results in increased secretion of protein:
- GCG, LEP, SERPINE1 (PMID 25463530)

Pesticides results in increased methylation of 5' UTR:
- ATP5MC3, NKAIN3 (PMID 29459480)

Pesticides results in increased methylation of promoter:
- CDH1 (PMID 29250973)
- CDKN2A (PMID 30924039)

Pesticides binds to protein:
- ESR1 (PMID 20574910)
- THRB (PMID 28973306)

Pesticides results in decreased methylation of:
- THBS1, VTRNA2-1 (PMID 29459480)

Pesticides results in decreased methylation of 5' UTR:
- CDKN2B (PMID 30924039)

Pesticides results in increased methylation of intron:
- LYPD6 (PMID 29459480)

Pesticides results in decreased methylation of promoter:
- MGMT (PMID 25585924)

Pesticides results in increased expression of:
- NR4A1 (PMID 21538558)

Pesticides results in increased methylation of:
- TBC1D9 (PMID 29459480)

Interactions in context:
- ABCB1 gene SNP affects the susceptibility to Pesticides (PMID 26457621)
- ACHE gene SNP affects the susceptibility to Pesticides (PMID 33617373)
- [Pesticides results in decreased expression of ACHE protein] which results in decreased abundance of Cholesterol, HDL (PMID 23688862)
- [Pesticides results in decreased expression of ACHE protein] which results in increased abundance of Cholesterol, LDL (PMID 23688862)
- [Pesticides results in decreased expression of ACHE protein] which results in increased abundance of Triglycerides (PMID 23688862)
- ALDH2 gene polymorphism results in increased susceptibility to Pesticides (PMID 24491970)
- APEX1 gene SNP affects the susceptibility to Pesticides (PMID 28460087)
- Pesticides inhibits the reaction [Dihydrotestosterone results in increased activity of AR protein] (PMID 26022396)
- Pesticides inhibits the reaction [Dihydrotestosterone results in increased expression of AR mRNA] (PMID 29248852)
- Pesticides inhibits the reaction [Metribolone results in increased activity of AR protein] (PMID 18324785)
- BCHE gene polymorphism affects the susceptibility to Pesticides (PMID 15922524, 16105444)
- BCHE gene SNP affects the susceptibility to Pesticides (PMID 30410011, 33617373)
- [BCHE gene SNP affects the susceptibility to Pesticides] which results in increased abundance of Triglycerides (PMID 33617373)
- BCHE protein affects the susceptibility to Pesticides (PMID 17955620)
- [Pesticides results in increased abundance of 1-naphthol] which results in decreased secretion of BDNF protein (PMID 35292247)
- [Pesticides results in increased abundance of Ethylenethiourea metabolite] which results in increased methylation of BDNF gene (PMID 35292247)
- [Pesticides results in increased abundance of G 27550 metabolite] which results in increased methylation of BDNF gene (PMID 35292247)
- [Pesticides results in increased abundance of G 27550] which results in decreased secretion of BDNF protein (PMID 35292247)
- [Pesticides results in increased abundance of Malathion metabolite] which results in decreased secretion of BDNF protein (PMID 35292247)
- [Pesticides results in increased abundance of Malathion metabolite] which results in increased methylation of BDNF gene (PMID 35292247)
- [Pesticides results in increased abundance of thiophosphoric acid] which results in decreased secretion of BDNF protein (PMID 35292247)
- [Persistent Organic Pollutants results in increased abundance of Pesticides] which results in increased expression of CHRM1 mRNA (PMID 38615785)
- [Persistent Organic Pollutants results in increased abundance of Pesticides] which results in increased expression of CHRM1 protein (PMID 38615785)
- [Persistent Organic Pollutants results in increased abundance of Pesticides] which results in increased expression of CHRNA1 mRNA (PMID 38615785)
- [Persistent Organic Pollutants results in increased abundance of Pesticides] which results in increased expression of CHRNA2 mRNA (PMID 38615785)
- [Persistent Organic Pollutants results in increased abundance of Pesticides] which results in increased expression of CHRNG mRNA (PMID 38615785)
- CYP17A1 gene polymorphism affects the susceptibility to Pesticides (PMID 25064838)
- CYP2D6 gene polymorphism results in increased susceptibility to Pesticides (PMID 14991823)
- CYP2E1 gene polymorphism affects the susceptibility to Pesticides (PMID 18550589)
- CYP2E1 protein results in decreased susceptibility to Pesticides (PMID 21458603)
- CYP2E1 protein results in increased susceptibility to Pesticides (PMID 18550589)
- DGKK gene polymorphism affects the susceptibility to Pesticides (PMID 27098078)
- ERCC1 3' UTR SNP results in increased susceptibility to Pesticides (PMID 33551103)
- ERCC2 gene SNP affects the susceptibility to Pesticides (PMID 32562175)
- ERCC4 exon SNP results in increased susceptibility to Pesticides (PMID 33551103)
- ERCC5 exon SNP results in increased susceptibility to Pesticides (PMID 33551103)
- PON1 protein polymorphism affects the reaction [Pesticides results in increased secretion of GCG protein] (PMID 25463530)
- GSTM1 gene polymorphism affects the susceptibility to Pesticides (PMID 14504370, 15922524, 18550589)
- GSTM1 gene polymorphism results in increased abundance of Pesticides (PMID 32734539)
- GSTM1 protein results in increased susceptibility to Pesticides (PMID 18550589)
- GSTP1 gene polymorphism affects the susceptibility to Pesticides (PMID 16614106, 18603015, 23857610)
- GSTP1 protein polymorphism affects the susceptibility to Pesticides (PMID 18215156, 28622826, 9802272)
- GSTT1 affects the susceptibility to Pesticides (PMID 26656529)
- GSTT1 gene polymorphism affects the susceptibility to Pesticides (PMID 14504370, 15922524, 18550589)
- GSTT1 gene polymorphism results in increased abundance of Pesticides (PMID 32734539)
- GSTT1 protein results in increased susceptibility to Pesticides (PMID 18550589)
- PON1 protein polymorphism affects the reaction [Pesticides results in increased secretion of LEP protein] (PMID 25463530)
- MTHFR gene SNP affects the susceptibility to Pesticides (PMID 29967663)
- NOS1 gene SNP affects the susceptibility to Pesticides (PMID 26383258)
- Pesticides inhibits the reaction [Hydrocortisone results in increased expression of NR3C1 mRNA] (PMID 29248852)
- Pesticides inhibits the reaction [Aldosterone results in increased expression of NR3C2 mRNA] (PMID 29248852)
- Pesticides results in increased expression of and results in increased activity of ODC1 protein (PMID 23557688)
- OGG1 gene alternative form results in increased susceptibility to Pesticides (PMID 20209647)
- OGG1 gene SNP affects the susceptibility to Pesticides (PMID 28460087)
- OGG1 gene SNP affects the susceptibility to [Pesticides co-treated with Nicotine] (PMID 29747151)
- OGG1 polymorphism affects the susceptibility to Pesticides (PMID 21640155)
- Pesticides inhibits the reaction [16 alpha-ethyl-21-hydroxy-19-nor-4-pregnene-3,20-dione results in increased activity of PGR protein] (PMID 26022396)
- Pesticides inhibits the reaction [Progesterone results in increased expression of PGR mRNA] (PMID 29248852)
- PON1 gene polymorphism affects the susceptibility to Pesticides (PMID 15922524, 16105444, 18550589)
- PON1 gene SNP affects the susceptibility to Pesticides (PMID 26457621, 27230552, 32949615)
- PON1 gene SNP affects the susceptibility to [Pesticides co-treated with Nicotine] (PMID 29747151)
- [PON1 gene SNP affects the susceptibility to Pesticides] which results in decreased abundance of dimethyl phosphate (PMID 33592467)
- PON1 protein polymorphism affects the reaction [Pesticides results in increased secretion of SERPINE1 protein] (PMID 25463530)
- PON1 protein polymorphism affects the susceptibility to Pesticides (PMID 21507778, 22615820, 23688862)
- PON1 protein polymorphism results in increased susceptibility to Pesticides (PMID 18430447)
- PON1 protein results in increased susceptibility to Pesticides (PMID 18550589)
- SKP1 gene polymorphism affects the susceptibility to Pesticides (PMID 23988235)
- SOD2 gene SNP affects the susceptibility to [Pesticides co-treated with Nicotine] (PMID 29747151)
- TERT gene SNP affects the susceptibility to Pesticides (PMID 29967663)
- TNF gene SNP affects the susceptibility to Pesticides (PMID 32920385)
- [Pesticides results in increased abundance of Atrazine] which results in increased secretion of TSHB protein (PMID 31362416)
- [Pesticides results in increased abundance of Diuron] which results in increased secretion of TSHB protein (PMID 31362416)
- [Pesticides results in increased abundance of Paraquat] which results in increased secretion of TSHB protein (PMID 31362416)
- [Pesticides results in increased methylation of WRAP53 gene] which results in increased abundance of 5-Methylcytosine (PMID 31243981)
- XPC gene SNP affects the susceptibility to Pesticides (PMID 32562175)
- XRCC1 gene polymorphism affects the susceptibility to Pesticides (PMID 18603015)
- XRCC1 gene SNP affects the susceptibility to [Pesticides co-treated with Nicotine] (PMID 29747151)
- XRCC1 protein polymorphism affects the susceptibility to Pesticides (PMID 28622826)

Effects on cell and tissue processes:
- Pesticides results in decreased acetylcholinesterase activity, in Serum (PMID 32869731)
- [PON1 gene SNP affects the susceptibility to Pesticides] which results in increased adipose tissue development, in Adipose Tissue (PMID 27230552)
- Pesticides results in decreased brain morphogenesis, in Basal Ganglia, Substantia Nigra, Globus Pallidus (PMID 28633499)
- Pesticides results in increased C-5 methylation of cytosine, in Blood (PMID 31243981)
- [Pesticides results in decreased activity of CAT protein] which results in decreased catalase activity, in Blood (PMID 29893964)
- Pesticides affects CD4-positive, alpha-beta T cell differentiation involved in immune response, in CD4-Positive T-Lymphocytes (PMID 32920385)
- Pesticides affects cellular response to DNA damage stimulus, in Serum (PMID 32869731)
- [[[Environmental Pollutants results in increased abundance of Pesticides] which affects changes to DNA methylation involved in embryo development] which affects genomic imprinting] which results in decreased methylation of H19 gene, in Placenta (PMID 30005188)
- [[[Environmental Pollutants results in increased abundance of Pesticides] which affects changes to DNA methylation involved in embryo development] which affects genomic imprinting] which results in increased methylation of IGF2 gene, in Placenta (PMID 30005188)
- Pesticides affects cholesterol metabolic process, in Serum (PMID 17624515)
- [Pesticides results in decreased activity of BCHE protein] which results in decreased cholinesterase activity, in Plasma (PMID 29414880)
- Pesticides results in decreased cholinesterase activity, in Serum (PMID 24326413)
- Pesticides results in decreased cognition (PMID 27453326)
- Pesticides results in decreased cognition, in Brain (PMID 31451641)
- Pesticides results in increased cytochrome-c oxidase activity, in Placenta (PMID 26939719)
- [MTHFR gene SNP affects the susceptibility to Pesticides] which results in increased DNA methylation, in Lymphocytes (PMID 29967663)
- [[Environmental Pollutants results in increased abundance of Pesticides] which results in increased abundance of nonachlor] which affects DNA methylation involved in embryo development, in Placenta (PMID 32653021)
- Pesticides affects DNA methylation on cytosine within a CG sequence, in Blood (PMID 27996157)
- Pesticides affects DNA methylation on cytosine within a CG sequence, in Blood Cells (PMID 29459480, 30248838)
- Pesticides affects DNA methylation on cytosine within a CG sequence, in Saliva (PMID 30248838)
- Pesticides results in increased DNA modification, in Lymphocytes (PMID 29359425)
- [Pesticides results in increased DNA modification] which results in increased oxidation of Purines, in Lymphocytes (PMID 29359425)
- [Pesticides results in increased DNA modification] which results in increased oxidation of Pyrimidines, in Lymphocytes (PMID 29359425)
- [ERCC1 3' UTR SNP results in increased susceptibility to Pesticides] which results in decreased DNA repair, in Blood Cells (PMID 33551103)
- [ERCC4 exon SNP results in increased susceptibility to Pesticides] which results in decreased DNA repair, in Blood Cells (PMID 33551103)
- [ERCC5 exon SNP results in increased susceptibility to Pesticides] which results in decreased DNA repair, in Blood Cells (PMID 33551103)
- Pesticides results in decreased erythrocyte development, in Blood, Erythrocytes (PMID 29414880)
- Pesticides results in decreased glomerular filtration, in Kidney (PMID 24878645)
- [Pesticides results in decreased activity of GSR protein] which results in decreased glutathione-disulfide reductase (NADPH) activity, in Blood (PMID 29893964)
- [Pesticides results in decreased activity of GPX1 protein] which results in decreased glutathione peroxidase activity, in Blood (PMID 29893964)
- [Pesticides results in increased abundance of Malondialdehyde] which affects glutathione peroxidase activity, in Plasma (PMID 28233943)
- Pesticides results in decreased glutathione transferase activity, in Blood (PMID 32734539)
- Pesticides results in increased glutathione transferase activity, in Plasma (PMID 29052146)
- [Pesticides results in increased negative regulation of transferase activity] which results in decreased glutathione transferase activity, in Blood (PMID 32734539)
- Pesticides affects hemoglobin biosynthetic process, in Blood (PMID 29414880)
- Pesticides results in decreased learning or memory, in Brain (PMID 31451641)
- Pesticides results in decreased lipid oxidation, in Placenta (PMID 26939719)
- [Pesticides results in decreased lipid oxidation] which results in decreased abundance of 4-hydroxy-2-nonenal, in Placenta (PMID 26939719)
- [[Pesticides results in decreased lipid oxidation] which results in decreased abundance of 4-hydroxy-2-nonenal] which results in decreased protein alkylation, in Placenta (PMID 26939719)
- Pesticides affects menopause, in Ovary (PMID 16495469)
- [PON1 gene SNP affects the susceptibility to [Pesticides co-treated with Nicotine]] which results in decreased micronucleus organization, in Mouth Mucosa, Cells (PMID 29747151)
- [SOD2 gene SNP affects the susceptibility to [Pesticides co-treated with Nicotine]] which results in decreased micronucleus organization, in Mouth Mucosa, Cells (PMID 29747151)
- Pesticides results in increased mitochondrial electron transport, cytochrome c to oxygen, in Trophoblasts, Mitochondria (PMID 26939719)
- Pesticides results in increased negative regulation of base-excision repair, in Urine (PMID 29359425)
- [Pesticides results in decreased activity of CAT protein] which results in increased negative regulation of catalase activity, in Blood (PMID 29893964)
- Pesticides results in increased negative regulation of catalase activity, in Blood (PMID 28233943)
- Pesticides results in increased negative regulation of DNA-binding transcription factor activity, in Osteoblasts, Cell Line, Tumor (PMID 26022396)
- [Pesticides results in increased negative regulation of DNA-binding transcription factor activity] which results in decreased susceptibility to Dihydrotestosterone, in Osteoblasts, Cell Line, Tumor (PMID 26022396)
- [Pesticides results in decreased activity of GPX1 protein] which results in increased negative regulation of glutathione peroxidase activity, in Blood (PMID 29893964)
- Pesticides results in increased negative regulation of mitochondrial electron transport, NADH to ubiquinone (PMID 28460087)
- [[Persistent Organic Pollutants results in increased abundance of Pesticides] which results in increased abundance of Hexachlorobenzene] which results in increased negative regulation of ovarian follicle development, in Ovarian Follicle (PMID 33945905)
- [[Persistent Organic Pollutants results in increased abundance of Pesticides] which results in increased abundance of nonachlor] which results in increased negative regulation of ovarian follicle development, in Ovarian Follicle (PMID 33945905)
- Pesticides results in increased negative regulation of superoxide dismutase activity, in Plasma (PMID 28233943)
- Pesticides results in increased negative regulation of superoxide dismutase activity, in Blood (PMID 29893964)
- Pesticides results in increased negative regulation of telomere maintenance, in Leukocytes (PMID 30678827)
- Pesticides results in increased negative regulation of transferase activity, in Blood (PMID 32734539)
- Pesticides results in increased neuron death, in Basal Ganglia, Substantia Nigra, Globus Pallidus (PMID 28633499)
- Pesticides affects positive regulation of cellular response to oxidative stress, in Plasma (PMID 23747713)
- Pesticides results in increased positive regulation of DNA-binding transcription factor activity, in Osteoblasts, Cell Line, Tumor (PMID 26022396)
- Pesticides results in increased positive regulation of fatty acid biosynthetic process, in Liver (PMID 27203212)
- [Pesticides results in increased positive regulation of fatty acid biosynthetic process] which results in increased abundance of alpha-Linolenic Acid, in Liver (PMID 27203212)
- [Pesticides results in increased positive regulation of fatty acid biosynthetic process] which results in increased abundance of gamma-Linolenic Acid, in Liver (PMID 27203212)
- [Pesticides results in increased positive regulation of fatty acid biosynthetic process] which results in increased abundance of Linoleic Acid, in Liver (PMID 27203212)
- [Pesticides results in increased positive regulation of fatty acid biosynthetic process] which results in increased abundance of Oleic Acid, in Liver (PMID 27203212)
- [Pesticides results in increased positive regulation of fatty acid biosynthetic process] which results in increased abundance of Palmitic Acid, in Liver (PMID 27203212)
- [Pesticides results in increased positive regulation of fatty acid biosynthetic process] which results in increased abundance of palmitoleic acid, in Liver (PMID 27203212)
- [Pesticides results in increased positive regulation of fatty acid biosynthetic process] which results in increased abundance of stearic acid, in Liver (PMID 27203212)
- Pesticides results in increased positive regulation of intracellular estrogen receptor signaling pathway, in Osteoblasts, Cell Line, Tumor (PMID 26022396)
- Pesticides results in decreased positive regulation of progesterone biosynthetic process, in Placenta (PMID 26939719)
- Pesticides results in increased positive regulation of reactive oxygen species biosynthetic process (PMID 28460087)
- Pesticides results in increased positive regulation of superoxide dismutase activity, in Serum (PMID 26839999)
- [[Pesticides results in increased abundance of acetochlor] which results in increased positive regulation of thyroid hormone generation] which results in increased abundance of Thyroxine, in Serum (PMID 31362416)
- [[Pesticides results in increased abundance of alachlor] which results in increased positive regulation of thyroid hormone generation] which results in increased abundance of Thyroxine, in Serum (PMID 31362416)
- [[Pesticides results in increased abundance of alachlor] which results in increased positive regulation of thyroid hormone generation] which results in increased abundance of Triiodothyronine, in Serum (PMID 31362416)
- [[Pesticides results in increased abundance of Atrazine] which results in increased positive regulation of thyroid hormone generation] which results in increased abundance of Triiodothyronine, in Serum (PMID 31362416)
- [[Pesticides results in increased abundance of Atrazine] which results in increased positive regulation of thyroid hormone generation] which results in increased secretion of TSHB protein, in Serum (PMID 31362416)
- [[Pesticides results in increased abundance of butachlor] which results in increased positive regulation of thyroid hormone generation] which results in increased abundance of Thyroxine, in Serum (PMID 31362416)
- [[Pesticides results in increased abundance of butachlor] which results in increased positive regulation of thyroid hormone generation] which results in increased abundance of Triiodothyronine, in Serum (PMID 31362416)
- [[Pesticides results in increased abundance of Diuron] which results in increased positive regulation of thyroid hormone generation] which results in increased secretion of TSHB protein, in Serum (PMID 31362416)
- [[Pesticides results in increased abundance of Paraquat] which results in increased positive regulation of thyroid hormone generation] which results in increased abundance of Triiodothyronine, in Serum (PMID 31362416)
- [[Pesticides results in increased abundance of Paraquat] which results in increased positive regulation of thyroid hormone generation] which results in increased secretion of TSHB protein, in Serum (PMID 31362416)
- [[Pesticides results in increased abundance of Propanil] which results in increased positive regulation of thyroid hormone generation] which results in increased abundance of Thyroxine, in Serum (PMID 31362416)
- [[Pesticides results in increased abundance of Propanil] which results in increased positive regulation of thyroid hormone generation] which results in increased abundance of Triiodothyronine, in Serum (PMID 31362416)
- Pesticides results in increased positive regulation of transcription from RNA polymerase II promoter in response to oxidative stress, in Osteoblasts, Cell Line, Tumor (PMID 26022396)
- Pesticides results in decreased progesterone receptor signaling pathway, in Osteoblasts, Cell Line, Tumor (PMID 26022396)
- [Pesticides results in decreased progesterone receptor signaling pathway] which results in decreased susceptibility to 16 alpha-ethyl-21-hydroxy-19-nor-4-pregnene-3,20-dione, in Osteoblasts, Cell Line, Tumor (PMID 26022396)
- Pesticides results in decreased protein alkylation, in Placenta (PMID 26939719)
- Pesticides affects regulation of DNA methylation, in Blood Buffy Coat (PMID 28396702)
- PON1 protein polymorphism affects the reaction [Pesticides affects regulation of DNA methylation], in Blood Buffy Coat (PMID 28396702)
- [Pesticides results in increased abundance of 3,5,6-trichloro-2-pyridinol metabolite] which results in decreased social behavior (PMID 35292247)
- [Pesticides results in increased abundance of Ethylenethiourea metabolite] which results in decreased social behavior (PMID 35292247)
- [Pesticides results in increased abundance of G 27550 metabolite] which results in decreased social behavior (PMID 35292247)
- [PON1 protein polymorphism results in increased susceptibility to Pesticides] which results in decreased spermatogenesis, in Semen (PMID 18430447)
- Pesticides results in decreased superoxide dismutase activity, in Blood (PMID 29893964)
- Pesticides results in decreased superoxide dismutase activity, in Plasma (PMID 29414880)
- Pesticides affects T cell homeostasis, in Blood (PMID 32920385)
- [OGG1 gene SNP affects the susceptibility to [Pesticides co-treated with Nicotine]] which results in increased telomere maintenance, in Lymphocytes (PMID 29747151)
- [XRCC1 gene SNP affects the susceptibility to [Pesticides co-treated with Nicotine]] which results in increased telomere maintenance, in Lymphocytes (PMID 29747151)
- ACHE gene SNP affects the reaction [[Pesticides affects triglyceride homeostasis] which affects the abundance of Triglycerides], in Serum (PMID 33617373)
- BCHE gene SNP affects the reaction [[Pesticides affects triglyceride homeostasis] which affects the abundance of Triglycerides], in Serum (PMID 33617373)
- Pesticides affects triglyceride metabolic process, in Serum (PMID 17624515)
- Pesticides results in decreased visual learning, in Central Nervous System (PMID 21927986)
- Pesticides results in increased xenobiotic metabolic process, in Urine (PMID 29359425)
- [Pesticides results in increased xenobiotic metabolic process] which results in increased abundance of 3,5,6-trichloro-2-pyridinol, in Urine (PMID 29359425)
